A KEGG ortholog group

Pathways:
- Oxidative phosphorylation (map00190)
- Metabolic pathways (map01100)
- Lysosome (map04142)
- Phagosome (map04145)
- mTOR signaling pathway (map04150)
- Synaptic vesicle cycle (map04721)
- Collecting duct acid secretion (map04966)
- Vibrio cholerae infection (map05110)
- Epithelial cell signaling in Helicobacter pylori infection (map05120)
- Human papillomavirus infection (map05165)
- Rheumatoid arthritis (map05323)

Modules:
- V-type ATPase, eukaryotes (M00160)

Diseases:
- Cutis laxa (H00557)
- Early infantile epileptic encephalopathy (H00606)
- Infantile or early childhood epileptic encephalopathy (H02150)

Functional classification:
- Enzymes > 7. Translocases > 7.1  Catalysing the translocation of protons > 7.1.2  Linked to the hydrolysis of a nucleoside triphosphate > 7.1.2.2  H+-transporting two-sector ATPase

Name of this ortholog: V-type H+-transporting ATPase subunit A
KEGG ortholog K02145
Symbol: ATPeV1A, ATP6A
EC: 7.1.2.2

Genes in model organisms:
- Homo sapiens (human): ATP6V1A
- Mus musculus (house mouse): Atp6v1a
- Drosophila melanogaster (fruit fly): Vha68-1, Vha68-2, Vha68-3
- Caenorhabditis elegans (nematode): vha-13
- Saccharomyces cerevisiae (budding yeast): VMA1
- Arabidopsis thaliana (thale cress): VHA-A
- Rattus norvegicus (rat): Atp6v1a
- Danio rerio (zebrafish): atp6v1ab, atp6v1aa
- Schizosaccharomyces pombe (fission yeast): vma1
- Oryza sativa japonica (Japanese rice): 4328470, 4341751

Cross-references:
- COG: COG1155
- GO: 0046961
- TC: 3.A.2.2

References:
- Cipriano DJ et al. Structure and regulation of the vacuolar ATPases. Biochim Biophys Acta 1777:599-604 (2008) doi:10.1016/j.bbabio.2008.03.013
- Jefferies KC et al. Function, structure and regulation of the vacuolar (H+)-ATPases. Arch Biochem Biophys 476:33-42 (2008) doi:10.1016/j.abb.2008.03.025
- van Hille B et al. Identification of two subunit A isoforms of the vacuolar H(+)-ATPase in human osteoclastoma. J Biol Chem 268:7075-80 (1993) PMID:8463241
